Pentose phosphate pathway in an organism that the file does not name
Subsystem of Published model iRS605_fixed, a genome-scale metabolic model of an organism that the file does not name. It holds 5 reactions.
The model file names no subsystems; reactions are grouped by the subsystem or pathway that their identifiers have in BiGG, VMH, KEGG or MetaCyc, so a group may be only a fragment of its pathway.

1. 6-phosphogluconolactonase (PGL), EC 3.1.1.31
   6-phospho-D-glucono-1,5-lactone + H2O → 6-Phospho-D-gluconate + H+  (cytosol)

2. ribose-5-phosphate isomerase (RPI), EC 5.3.1.6
   alpha-D-Ribose 5-phosphate ⇌ D-Ribulose 5-phosphate  (cytosol)

3. ribulose 5-phosphate 3-epimerase (RPE), EC 5.1.3.1
   D-Ribulose 5-phosphate ⇌ D-Xylulose 5-phosphate  (cytosol)

4. transketolase (TKT1), EC 2.2.1.1
   alpha-D-Ribose 5-phosphate + D-Xylulose 5-phosphate ⇌ Glyceraldehyde 3-phosphate + Sedoheptulose 7-phosphate  (cytosol)

5. transketolase (TKT2), EC 2.2.1.1
   D-Erythrose 4-phosphate + D-Xylulose 5-phosphate ⇌ D-Fructose 6-phosphate + Glyceraldehyde 3-phosphate  (cytosol)